Pathway figure: Gene Essentiality Profiling Reveals Gene Networks and Synthetic Lethal Interactions with Oncogenic Ras
Paper: Gene Essentiality Profiling Reveals Gene Networks and Synthetic Lethal Interactions with Oncogenic Ras. Tim Wang, et al. Cell. ;168(5):890-903.e15. PMC5445660, Figure 2
Candidate Homo sapiens genes, from OCR of the figure and alias matching: SHMT2, MTHFD2, CS, GPI, SLC2A1, LDB1, LMO2, HK2, MDM4, MDM2, PPM1D, SLC3A2, MTOR, IGF1R, IRS2, RICTOR, MLST8, MAPKAP1, FURIN, NPRL3, NRF1, NPRL2, NGLY1, DDI2, FANCC, FANCA, BRIP1, FANCG, FANCI, FANCL, UBE2T, FANCE, SPAST, FANCF

Caption: (A) Strategy for identifying functionally related sets of genes.(B–F) Correlated essentiality of genes encoding (B) obligate heterodimers, (C) members of complexes in the mTOR pathway, (D) components of the Fanconi anemia DNA repair pathway, (E) enzymes catalyzing successive metabolic reactions, and (F) negative regulators of p53 that are negatively correlated with TP53 essentiality. r, Pearson’s correlation coefficient.(G) Top: FURIN protease shows correlated essentiality with its substrate IGF1R and the IRS2 signaling adaptor. Bottom: the transcription factor Nrf-1 (encoded by NFE2L1) shows correlated essentiality with the NGLY1 deglycosylase and DDI2 peptidase.(H) Correlated essentiality of two sets of genes with no known relationship.See also and .
